ModelSEED model template for microbial. Each reaction is followed by the functional roles that bring it into a model.

NADP + cis-3,4-Leucopelargonidin <=> NADPH + H+ + Aromadendrin (rxn02238; conditional)
  requires: dihydrokaempferol 4-reductase (EC 1.1.1.219)
NADPH + O2 + H+ + Aromadendrin <=> H2O + NADP + Taxifolin (rxn02239; conditional)
O2 + 2-Oxoglutarate + Taxifolin <=> H2O + CO2 + Succinate + Quercetin (rxn01559; conditional)
NADP + Resivit <=> NADPH + H+ + Taxifolin (rxn02598; conditional)
  requires: dihydrokaempferol 4-reductase (EC 1.1.1.219)
NADPH + O2 + H+ + Taxifolin <=> H2O + NADP + Ampelopsin (rxn02601; conditional)
O2 + 2-Oxoglutarate + Ampelopsin <=> H2O + CO2 + Succinate + H+ + Myricetin (rxn04394; conditional)
O2 + 2-Oxoglutarate + cis-3,4-Leucopelargonidin <=> 2 H2O + CO2 + Succinate + Pelargonidin (rxn02979; conditional)
NADPH + O2 + H+ + p-Coumaroyl quinic acid <=> H2O + NADP + Chlorogenate (rxn03016; conditional)
Quinate + Caffeoyl-CoA <=> CoA + Chlorogenate (rxn01429; conditional)
NADP + Luteoforol <=> NADPH + H+ + Eriodictyol (rxn03352; conditional)
  requires: flavanone 4-reductase (EC 1.1.1.234)
O2 + 2-Oxoglutarate + Eriodictyol <=> H2O + CO2 + Succinate + H+ + Luteolin (rxn02564; conditional)
NADPH + O2 + 2 H+ + Luteolin <=> H2O + NADP + Quercetin (rxn04393; conditional)
O2 + 2-Oxoglutarate + Resivit <=> 2 H2O + CO2 + Succinate + H+ + IdB 1027 (rxn03411; conditional)
O2 + 2-Oxoglutarate + Leucodelphinidin <=> 2 H2O + CO2 + Succinate + H+ + Ephdine (rxn03412; conditional)
NADP + Leucodelphinidin <=> NADPH + H+ + Ampelopsin (rxn03413; conditional)
  requires: dihydrokaempferol 4-reductase (EC 1.1.1.219)
O2 + 2-Oxoglutarate + Resivit <=> H2O + CO2 + Succinate + Taxifolin (rxn03989; conditional)
NADPH + H+ + Resivit <=> H2O + NADP + Cianidanol (rxn04387; conditional)
  requires: leucoanthocyanidin reductase (EC 1.17.1.3)
NADPH + H+ + Leucodelphinidin <=> H2O + NADP + (+)-Gallocatechin (rxn04388; conditional)
  requires: leucoanthocyanidin reductase (EC 1.17.1.3)
O2 + 2-Oxoglutarate + cis-3,4-Leucopelargonidin <=> H2O + CO2 + Succinate + Aromadendrin (rxn04395; conditional)
O2 + 2-Oxoglutarate + Aromadendrin <=> H2O + CO2 + Succinate + H+ + Luteolin (rxn02241; conditional)
NADPH + H+ + cis-3,4-Leucopelargonidin <=> H2O + NADP + Afzelechin (rxn04466; conditional)
  requires: leucoanthocyanidin reductase (EC 1.17.1.3)
4-Coumaroyl-CoA + Quinate <=> CoA + p-Coumaroyl quinic acid (rxn05136; conditional)
3 H+ + 3 Malonyl-CoA + 4-Coumaroyl-CoA <=> 4 CoA + 3 CO2 + Isosalipurpol (rxn01179; conditional)
Naringenin <=> Isosalipurpol (rxn01769; conditional)
NADPH + O2 + H+ + Naringenin <=> H2O + NADP + Eriodictyol (rxn01765; conditional)
O2 + 2-Oxoglutarate + Eriodictyol <=> CO2 + Succinate + Taxifolin (rxn02602; conditional)
3 H+ + 3 Malonyl-CoA + Cinnamoyl-CoA <=> 4 CoA + 3 CO2 + Pinocembrin chalcone (rxn07777; conditional)
Pinocembrin chalcone <=> Pinocembrin (rxn07780; conditional)
O2 + 2-Oxoglutarate + Pinocembrin <=> CO2 + Succinate + Pinobanksin (rxn07783; conditional)
O2 + 2-Oxoglutarate + Pinobanksin <=> H2O + CO2 + Succinate + H+ + Galangin (rxn07871; conditional)
3 H+ + 3 Malonyl-CoA + Feruloyl-CoA <=> 4 CoA + 3 CO2 + Homoeriodictyol chalcone (rxn07779; conditional)
Homoeriodictyol chalcone <=> Homoeriodictyol (rxn07782; gapfilling)
Butein <=> Butin (rxn07785; conditional)
O2 + 2-Oxoglutarate + Butin <=> CO2 + Succinate + Fustin (rxn07787; conditional)
NADP + Fisetinin-3,4-diol <=> NADPH + H+ + Fustin (rxn07789; conditional)
  requires: dihydrokaempferol 4-reductase (EC 1.1.1.219)
NADP + 5-Deoxyleucopelargonidin <=> NADPH + H+ + Garbanzol (rxn07788; conditional)
  requires: dihydrokaempferol 4-reductase (EC 1.1.1.219)
NADPH + O2 + H+ + Garbanzol <=> H2O + NADP + Fustin (rxn07822; conditional)
O2 + THC 4'-glucoside <=> H2O + Aureusidin 6-O-glucoside (rxn07798; conditional)
O2 + PHC 4'-O-glucoside <=> H2O + Bracteatin 6-O-glucoside (rxn07799; conditional)
O2 + 2 PHC 4'-O-glucoside <=> 2 H2O + 2 Aureusidin 6-O-glucoside (rxn07800; conditional)
UDP-glucose + Hesperetin <=> UDP + H+ + Hesperetin 7-O-glucoside (rxn07811; conditional)
UDP-L-rhamnose + Hesperetin 7-O-glucoside <=> UDP + H+ + Neohesperidin (rxn07812; conditional)
2 NADP + epi-Afzelechin <=> 2 NADPH + 2 H+ + Pelargonidin (rxn11670; conditional)
2 NADP + (-)-Epicatechin <=> 2 NADPH + 3 H+ + IdB 1027 (rxn11671; conditional)
2 NADP + (-)-Epigallocatechin <=> 2 NADPH + 3 H+ + Ephdine (rxn11672; conditional)
NADPH + O2 + H+ + Cinnamoyl-CoA <=> H2O + NADP + 4-Coumaroyl-CoA (rxn14020; conditional)
4-Coumaroyl-CoA + Shikimate <=> CoA + 4-Coumaroylshikimate (rxn01743; conditional)
NADPH + O2 + H+ + 4-Coumaroylshikimate <=> H2O + NADP + 5-O-Caffeoylshikimic acid (rxn07118; conditional)
CoA + 5-O-Caffeoylshikimic acid <=> Caffeoyl-CoA + Shikimate (rxn05137; conditional)
3 H+ + 3 Malonyl-CoA + Caffeoyl-CoA <=> 4 CoA + 3 CO2 + Eriodictyol chalcone (rxn07778; conditional)
Eriodictyol chalcone <=> Eriodictyol (rxn07781; gapfilling)
NADPH + O2 + H+ + Eriodictyol <=> H2O + NADP + Dihydrotricetin (rxn03353; conditional)
O2 + 2-Oxoglutarate + Dihydrotricetin <=> CO2 + Succinate + Ampelopsin (rxn03414; conditional)
O2 + 2-Oxoglutarate + Naringenin <=> CO2 + Succinate + Aromadendrin (rxn01767; conditional)
O2 + 2-Oxoglutarate + Naringenin <=> H2O + CO2 + Succinate + H+ + Apigenin (rxn01768; conditional)
NADPH + O2 + H+ + Apigenin <=> H2O + NADP + Luteolin (rxn04392; conditional)
UDP-glucose + Naringenin <=> UDP + H+ + Prunin (rxn02074; conditional)
UDP-L-rhamnose + Prunin <=> UDP + H+ + Naringin (rxn04635; conditional)
O2 + 2-Oxoglutarate + Dihydrotricetin <=> H2O + CO2 + Succinate + H+ + Tricetin (rxn04406; conditional)
Isoliquiritigenin <=> Liquiritigenin (rxn04411; conditional)
O2 + 2-Oxoglutarate + Liquiritigenin <=> CO2 + Succinate + Garbanzol (rxn07786; conditional)
NADPH + H+ + Naringenin <=> NADP + Apiforol (rxn04462; conditional)
  requires: flavanone 4-reductase (EC 1.1.1.234)
NADPH + 4 H+ + 3 Malonyl-CoA + 4-Coumaroyl-CoA <=> H2O + NADP + 4 CoA + 3 CO2 + Isoliquiritigenin (rxn07219; conditional)
NADPH + O2 + H+ + Liquiritigenin <=> H2O + NADP + Butin (rxn07792; conditional)
DMAPP + Isosalipurpol <=> PPi + Desmethylxanthohumol (rxn07793; gapfilling)
UDP-glucose + Isosalipurpol <=> UDP + H+ + Phlorizin chalcone (rxn07803; conditional)
O2 + 2-Oxoglutarate + Pinocembrin <=> H2O + CO2 + Succinate + H+ + Chrysin (rxn07870; conditional)

These steps belong to the pathway Flavonoid biosynthesis.